Relations of Homo sapiens GTF3C2 in Comparative Toxicogenomics Database, through Pathway Commons
Pathway Commons computed the links between genes from records about chemicals. Many just mean that two genes share a chemical or a treatment in the cited papers.

GTF3C2 has its state changed by CXCL8 [PMID 25435355, 28238931]; HSPA1A [PMID 25435355, 31730894]; OGA.
GTF3C2 is affected by (+)-catechin [PMID 24763279]; (-)-epigallocatechin 3-gallate [PMID 22079256]; 2,3,7,8-tetrachlorodibenzodioxine [PMID 21296121]; FR900359 [PMID 37730182]; Lactic Acid [PMID 30851411]; acrolein [PMID 32699268]; aflatoxin B1 [PMID 27153756]; alpha-pinene [PMID 32699268]; atrazine [PMID 22378314]; avobenzone [PMID 31016361]; benzene [PMID 19162166]; benzo[a]pyrene [PMID 25435355]; benzo[a]pyrene diol epoxide I [PMID 19150397]; bortezomib [PMID 20977926]; caffeine [PMID 35688186]; cobalt dichloride [PMID 19376846]; copper(II) sulfate [PMID 19549813]; coumarin [PMID 35688186]; cyclosporin A [PMID 25562108]; enzyme inhibitor [PMID 23301498]; lead(0) [PMID 19921347, 28903495]; menadione [PMID 20044591]; methyl methanesulfonate [PMID 23649840]; motexafin gadolinium [PMID 16357179]; ozone [PMID 32699268].
GTF3C2 is affected by paracetamol [PMID 21420995, 25704631]; potassium chromate [PMID 22079256]; trichostatin A [PMID 28542535]; volatile organic compound [PMID 32699268]; vorinostat [PMID 22083351]; zinc acetate [PMID 16357179].